Organism: Micrococcus luteus (strain ATCC 4698 / DSM 20030 / JCM 1464 / CCM 169 / CCUG 5858 / IAM 1056 / NBRC 3333 / NCIMB 9278 / NCTC 2665 / VKM Ac-2230) (Micrococcus lysodeikticus)

Sub-pathway: pyruvate from D-glyceraldehyde 3-phosphate
Step 2 of 5: Phosphoglycerate kinase, gene pgk (Mlut_11360), UniProt C5CBP5, EC 2.7.2.3
  (2R)-3-phosphoglycerate + ATP = (2R)-3-phospho-glyceroyl phosphate + ADP [RHEA:14801]
  Location: Cytoplasm
  Evidence for the pathway: by sequence model
Step 4 of 5: Enolase, gene eno (Mlut_04980), UniProt C5C987, EC 4.2.1.11
  (2R)-2-phosphoglycerate = phosphoenolpyruvate + H2O [RHEA:10164]
  Cofactors: Mg(2+)
  Location: Cytoplasm. Secreted. Cell surface
  Evidence for the pathway: by sequence model

Pathway: glycolysis (carbohydrate degradation) in Micrococcus luteus (strain ATCC 4698 / DSM 20030 / JCM 1464 / CCM 169 / CCUG 5858 / IAM 1056 / NBRC 3333 / NCIMB 9278 / NCTC 2665 / VKM Ac-2230) (Micrococcus lysodeikticus).
